Text mining of the figure suggests these Homo sapiens genes: IL6, EGFR, STAT3

Caption: Proposed mechanism for overcoming HNSCC resistance to EGFR antagonists using PI3kinase/Akt/mTOR and NFκB-IL6-STAT3 pathway inhibitors.
Paper: Present and Future of EGFR Inhibitors for Head and Neck Squamous Cell Cancer. Yuh Baba, et al. J Oncol. 2012;2012:986725. PMC3321461, F1
Pathway figure: Proposed mechanism for overcoming HNSCC resistance to EGFR antagonists using PI3kinase/Akt/mTOR and NFKB-IL6-STAT3 pathway inhibitors
